MNXR130943: gamma-glutamyltransferase

Reaction: L-gamma-Glutamyl-L-arginine + 4-nitroaniline = L-arginine + gamma-glutamyl-p-nitroanilide
Not balanced or not checked.
Compounds:
- L-gamma-Glutamyl-L-arginine (MNXM168119; sabiorkM:27222)
- 4-nitroaniline (MNXM2087; chebi:17064), C6H6N2O2, charge 0, SMILES NC1=CC=C([N+](=O)[O-])C=C1
- L-arginine (MNXM739527; chebi:32682), C6H15N4O2, charge 1, SMILES NC(=[NH2+])NCCC[C@H]([NH3+])C(=O)[O-]
- gamma-glutamyl-p-nitroanilide (MNXM89534; metacycM:CPD-9385), C11H13N3O5, charge 0, SMILES [NH3+][C@@H](CCC(=O)NC1=CC=C([N+](=O)[O-])C=C1)C(=O)[O-]
EC numbers: 2.3.2.2 (gamma-glutamyltransferase)

The same reaction in each source database:
- SABIO-RK 11950: L-Arginine + L-gamma-Glutamyl-p-nitroanilide = 4-Nitroaniline + L-gamma-Glutamyl-L-arginine
